Vdac1: innate immunity interactions
Curated in InnateDB. Organism: Mus musculus.

- Cd40 interacts with Vdac1 (physical association). anti bait coimmunoprecipitation, T cell, spleen, PMID 22685601